Functional “DASE” networks
Identifying breast cancer risk loci by global differential allele-specific expression (DASE) analysis in mammary epithelial transcriptome. Chuan Gao, et al. BMC Genomics. 2012;13:570-570. PMC3532379, F3

Functional “DASE” networks. Ingeunity® Pathway analysis revealed one major interaction network in DASE candidates, including ZNF331, USP6 and DMBT1 and six other candidates. Most of them are downstream players of sex hormones (β-estradiol) and MMP9, which suggests their potential of being breast cancer risk alleles.

Candidate Homo sapiens genes, from OCR of the figure and alias matching: MUC16, ZNF331, USP6, DMBT1, PTTG2, SLAMF1, MMP20, CDH1
